Organism: Rhodopseudomonas palustris (strain BisA53)

Sub-pathway: L-glutamate 5-semialdehyde from L-glutamate
Step 1 of 2: Glutamate 5-kinase, gene proB (RPE_0549), UniProt Q07U76, EC 2.7.2.11
  L-glutamate + ATP = L-glutamyl 5-phosphate + ADP [RHEA:14877]
  Location: Cytoplasm
  Function: Catalyzes the transfer of a phosphate group to glutamate to form L-glutamate 5-phosphate.
  Evidence for the pathway: by sequence model
Step 2 of 2: Gamma-glutamyl phosphate reductase, gene proA (RPE_0266), UniProt Q07V09, EC 1.2.1.41
  L-glutamate 5-semialdehyde + phosphate + NADP(+) = L-glutamyl 5-phosphate + NADPH + H(+) [RHEA:19541]
  Location: Cytoplasm
  Evidence for the pathway: by sequence model

Pathway: L-proline biosynthesis (amino-acid biosynthesis) in Rhodopseudomonas palustris (strain BisA53).
